MNXR201501: reaction in the MetaNetX namespace

Reaction: sitosterol (MNXM1371567) [side 1] = sitosterol (MNXM1371567) [side 2]
Mass and charge balanced. Transport between compartments.
Compounds:
- sitosterol (MNXM1371567; chebi:27693), C29H50O, charge 0, SMILES CC[C@H](CC[C@@H](C)[C@H]1CC[C@H]2[C@@H]3CC=C4C[C@@H](O)CC[C@]4(C)[C@H]3CC[C@]12C)C(C)C

The same reaction in each source database:
- Rhea 70723: sitosterol(out) = sitosterol(in)
